glycogen catabolism

Organism: Saccharomyces cerevisiae S288C
Source: YeastPathways SGD 22.5

Reaction steps:
1. a glycogen + D-glucopyranose => a glycogen + H2O (EC 3.2.1.3; 3.2.1.3-RXN)
   enzyme: glucan 1,4-alpha-glucosidase, encoded by SGA1 (YIL099W)
   follows step 4
2. a glycogen + n phosphate => an α-limit dextrin + n α-D-glucopyranose 1-phosphate (EC 2.4.1.1; GLYCOPHOSPHORYL-RXN)
   enzyme: glycogen phosphorylase, encoded by GPH1 (YPR160W); cofactors: pyridoxal 5'-phosphate; inhibited by β-D-glucose 6-phosphate (competitive); evidence: experimental, PMID 1613787, 6354094, 7592925. Note: The purified phosphorylated protein had an activity of 115 units/mg protein, about 1000-fold more than the unphosphorylated form [PMID 7592925].
3. an α-limit dextrin <=> a α-limit dextrin with short branches (EC 2.4.1.25; RXN-9023)
   no enzyme is linked to this step in the database
4. a α-limit dextrin with short branches + n H2O => a debranched α-limit dextrin + n D-glucopyranose (EC 3.2.1.33; 3.2.1.33-RXN)
   no enzyme is linked to this step in the database
   follows step 1
5. a debranched α-limit dextrin + n phosphate => n α-D-glucopyranose 1-phosphate (EC 2.4.1.1; RXN-9025)
   enzyme: debranched limit dextrin phosphorylase, encoded by GPH1 (YPR160W); evidence: experimental, PMID 7592925
6. α-D-glucopyranose 1-phosphate <=> D-glucopyranose 6-phosphate (EC 5.4.2.2; PHOSPHOGLUCMUT-RXN)
   enzyme: phosphoglucomutase, encoded by PGM1 (YKL127W); evidence: experimental, PMID 8119301
   enzyme: phosphoglucomutase, encoded by PGM2 (YMR105C); inhibited by Li+; evidence: experimental, PMID 7768805. Note: High concentrations of Mg2+ could protect the enzyme against Li+ inhibition [PMID 11500487]. Mg2+ is an activator of the rabbit enzyme [PMID 623770].
7. a debranched α-limit dextrin + n H2O => n D-glucopyranose (EC 3.2.1.3; RXN-9024)
   enzyme: glucan 1,4-α-glucosidase, encoded by SGA1 (YIL099W); evidence: experimental, PMID 2493265
   follows step 1, 4
8. reaction without a stored equation (RXN3O-4038)
9. maltotetraose + D-glucopyranose <=> maltotriose + maltose (EC 2.4.1.25; AMYLOMALT-RXN)
   follows step 1

Genes (5): SGA1, GPH1, PGM1, PGM2, GDB1

Identifier: GLYCOCAT-YEAST-PWY
Synonyms: glycogcat
Pathway class: Sugars Degradation
Evidence: experimental
References: PMID 11152943

Summary:
Glycogen, a branched polymer of glucose, is a storage molecule whose accumulation is under rigorous control in many cells [PMID 11152943]. Glycogen metabolism increases in response to a wide variety of environmental stresses, including heat stress or exposure to sodium chloride, hydrogen peroxide, copper sulfate, high levels of ethanol, or weak organic acids, such as sorbate or benzoate [PMID 11152943]. Glycogen metabolism also increases in response to conditions of nutrient starvation, such as limited nitrogen, carbon, phosphorous, or sulfur, and during diauxic growth on glucose [PMID 11152943].

Under all of the above conditions, glycogen is degraded by Gph1p and Gdb1p enzymes, which are phosphorylase and debranching enzymes respectively [PMID 11152943]. GPH1 progressively releases glucose-1-phosphate from linear alpha (1,4)-glucosidic bonds in glycogen [PMID 2657401][PMID 1092346] but is not able to break alpha (1,4)-glucosidic bonds that are close to alpha (1,6)-branch linkages [PMID 11152943]. The branches are resolved by Gdb1p, which eliminates branch points in a two-step process. The first step of the process is the transfer of a maltotriosyl (or maltosyl) unit from the branch to an adjacent alpha-1,4-glucosyl chain by the oligo-1,4 to 1,4-glucanotransferase activity (EC 2.4.1.25) of Gdb1p [PMID 11094287]. The second step is the subsequent hydrolysis of the residual alpha-1,6-linked glucose residue by the alpha-1,6-glucosidase activity (EC 3.2.1.33) of Gdb1p [PMID 11094287]. Once the branch is resolved, Gph1p can continue glycogen degradation [PMID 11152943].

In sporulating cells, glycogen can also be degraded by Sga1p, which is a glucoamylase enzyme only expressed during late sporulation [PMID 11152943]. SGA1 encodes an amylo (1,4-1,6)-glucosidase [PMID 11152943] capable of degrading glycogen, starch, maltotriose, and maltose into glucose, with maximum activity against glycogen at pH 5.5 [PMID 2493265]. The role of glycogen degradation during sporulation is not fully understood, since glycogen is rapidly degraded during sporulation in wild-type cells, but approximately 90% of all sga1 homozygous null mutants are able to produce viable spores [PMID 11152943].

Thus far, none of the phenotypes seen in S. cerevisiae glycogen catabolism mutants correspond to the mammalian glycogen storage diseases associated with mutations in human genes involved in glycogen catabolism [PMID 11152943].
